A KEGG ortholog group

[Pathways]
  Parkinson disease (map05012)
  Pathways of neurodegeneration - multiple diseases (map05022)

[Diseases]
  Parkinson disease (H00057)
  Parkinsonian syndrome (H01600)

[Functional classification]
  KEGG Orthology (KO) > Brite Hierarchies > Protein families: metabolism > Peptidases and inhibitors
  KEGG Orthology (KO) > Brite Hierarchies > Protein families: signaling and cellular processes > Exosome
  Enzymes > 3. Hydrolases > 3.5  Acting on carbon-nitrogen bonds, other than peptide bonds > 3.5.1  In linear amides > 3.5.1.124  protein deglycase
  Peptidases and inhibitors > Cysteine peptidases > Family C56: PfpI endopeptidase family
  Exosome > Exosomal proteins > Exosomal proteins of other body fluids (saliva and urine)

The ortholog described above: protein DJ-1
KEGG ortholog K05687
Symbol: PARK7
EC: 3.5.1.124

[Genes in model organisms]
  Homo sapiens (human): PARK7
  Mus musculus (house mouse): Park7
  Drosophila melanogaster (fruit fly): Dmel_CG1349, Dmel_CG6646
  Caenorhabditis elegans (nematode): djr-1.1, djr-1.2
  Rattus norvegicus (rat): Park7
  Danio rerio (zebrafish): park7

[Cross-references]
  GO: 0036524

[References]
  Shendelman S et al. DJ-1 is a redox-dependent molecular chaperone that inhibits alpha-synuclein aggregate formation. PLoS Biol 2:e362 (2004) doi:10.1371/journal.pbio.0020362
  Clements CM et al. DJ-1, a cancer- and Parkinson's disease-associated protein, stabilizes the antioxidant transcriptional master regulator Nrf2. Proc Natl Acad Sci U S A 103:15091-6 (2006) doi:10.1073/pnas.0607260103
  Richarme G et al. Parkinsonism-associated protein DJ-1/Park7 is a major protein deglycase that repairs methylglyoxal- and glyoxal-glycated cysteine, arginine, and lysine residues. J Biol Chem 290:1885-97 (2015) doi:10.1074/jbc.M114.597815
  Nagakubo D et al. DJ-1, a novel oncogene which transforms mouse NIH3T3 cells in cooperation with ras. Biochem Biophys Res Commun 231:509-13 (1997) PMID:9070310
